Reaction: AH2 + (3E)-3,4-didehydrorhodopin = rhodopin + A
Not balanced or not checked.
Compounds:
- AH2 (MNXM1102421; seedM:cpd11610)
- (3E)-3,4-didehydrorhodopin (MNXM3123; chebi:62481), C40H56O, charge 0, SMILES CC(C)=CCC/C(C)=C/C=C/C(C)=C/C=C/C(C)=C/C=C/C=C(C)/C=C/C=C(C)/C=C/C=C(C)/C=C/CC(C)(C)O
- rhodopin (MNXM1338; chebi:35331), C40H58O, charge 0, SMILES CC(C)=CCC/C(C)=C/C=C/C(C)=C/C=C/C(C)=C/C=C/C=C(C)/C=C/C=C(C)/C=C/C=C(\C)CCCC(C)(C)O
- A (MNXM35; chebi:13193), H4*, charge 0, SMILES [H][*]([H])([H])[H]

The same reaction in each source database:
- ModelSEED: A + Rhodopin = AH2 + 3,4-Dehydrorhodopin

Names: 1-hydroxy-1,2-dihydrolycopene:acceptor oxidoreductase; R07520; 1-hydroxycarotenoid 3,4-desaturase
EC numbers: 1.3.99.27 (1-hydroxycarotenoid 3,4-desaturase)
Source identifiers: ModelSEED rxn15684
MetaNetX MNXR190318
